# The Tubulin (Tubulin) Family (TC 8.A.173)

Transporter Classification Database family. Class 8: Accessory Factors Involved in Transport; subclass 8.A: Auxiliary transport proteins.

The Tubulin (Tubulin) Family Tubulin is the major constituent of microtubules. It binds two moles of GTP, one at an exchangeable site on the beta chain and one at a non-exchangeable site on the alpha chain. It hydrolyzes GTP and interacts with several transport systems to regulate their activities. These include connexin 43, for which the gap junctional channel is regulated by tubulin (TC# 1.A.24.1.1), mitochondrial VDAC (1.B.8) where it also regulates metabolite and Ca2+ transport across the outer membrane (Rostovtseva et al. 2021), the K+ channel, TRESK-1 (TC# 1.A.1.8.1), and the dopamine transporter, DAT (TC# 2.A.22.1.3). There are many tubulin isoforms in any one organism.